large subunit ribosomal protein L14
KEGG ortholog K02874
Symbol: RP-L14, MRPL14, rplN

## Pathways
Ribosome (map03010)

## Functional classification
KEGG Orthology (KO) > Brite Hierarchies > Protein families: genetic information processing > Ribosome
Ribosome > Ribosomal proteins > Mitochondria/ Chloroplast > Large subunit
Ribosome > Ribosomal proteins > Bacteria > Large subunit
Ribosome > Ribosomal proteins > Archaea > Large subunit
Ribosomal proteins [br01610.html] > Ribosomal proteins in prokaryotes and eukaryotes

## Genes in model organisms
Homo sapiens (human): MRPL14
Mus musculus (house mouse): Mrpl14
Drosophila melanogaster (fruit fly): mRpL14
Caenorhabditis elegans (nematode): F45E12.5
Arabidopsis thaliana (thale cress): HLL, AT5G46160, rpl14
Escherichia coli K-12 MG1655: rplN
Bacillus subtilis subsp. subtilis 168: rplN
Rattus norvegicus (rat): Mrpl14
Danio rerio (zebrafish): mrpl14
Oryza sativa japonica (Japanese rice): rpl14, 4352797
Mycobacterium tuberculosis H37Rv: rplN
Pseudomonas aeruginosa PAO1: rplN
Synechocystis sp. PCC 6803: rpl14

## Cross-references
COG: COG0093
GO: 0005762 0022625

## References
Hauser R et al. RsfA (YbeB) proteins are conserved ribosomal silencing factors. PLoS Genet 8:e1002815 (2012) doi:10.1371/journal.pgen.1002815
Gao H et al. Study of the structural dynamics of the E coli 70S ribosome using real-space refinement. Cell 113:789-801 (2003) doi:10.1016/S0092-8674(03)00427-6
